An enzyme

[Reaction]
- mitochondrial tRNA uridine27/28 = mitochondrial tRNA pseudouridine27/28

[Substrates]
- mitochondrial tRNA uridine27/28

[Products]
- mitochondrial tRNA pseudouridine27/28

This enzyme is mitochondrial tRNA pseudouridine27/28 synthase.
EC 5.4.99.44
Class: Isomerases > Intramolecular transferases > Transferring other groups
Systematic name: mitochondrial tRNA-uridine27/28 uracil mutase
Also called: Pus2; Pus2p; RNA:pseudouridine synthases 2

[Comment]
- The mitochondrial enzyme Pus2p is specific for position 27 or 28 in mitochondrial tRNA [1].

[Orthologs]
- mitochondrial tRNA pseudouridine27/28 synthase (PUS2, K15452): budding yeast PUS2

[History]
- EC 5.4.99.44 created 2011

[References]
- Behm-Ansmant I et al. The Saccharomyces cerevisiae Pus2 protein encoded by YGL063w ORF is a mitochondrial tRNA:Psi27/28-synthase. RNA 13:1641-7 (2007) PMID:17684231
